# ABC transporters - Homo sapiens (human)
KEGG pathway hsa02010
Organism: Homo sapiens (human) (Eukaryotes > Animals > Mammals > Primates)
Class: Environmental Information Processing > Membrane transport

The ATP-binding cassette (ABC) transporters form one of the largest known protein families, and are widespread in bacteria, archaea, and eukaryotes. They couple ATP hydrolysis to active transport of a wide variety of substrates such as ions, sugars, lipids, sterols, peptides, proteins, and drugs. The structure of a prokaryotic ABC transporter usually consists of three components; typically two integral membrane proteins each having six transmembrane segments, two peripheral proteins that bind and hydrolyze ATP, and a periplasmic (or lipoprotein) substrate-binding protein. Many of the genes for the three components form operons as in fact observed in many bacterial and archaeal genomes. On the other hand, in a typical eukaryotic ABC transporter, the membrane spanning protein and the ATP-binding protein are fused, forming a multi-domain protein with the membrane-spanning domain (MSD) and the nucleotide-binding domain (NBD).

[Genes]
- ABCC5 (10057): ATP binding cassette subfamily C member 5 [K05668]
- ABCB6 (10058): ATP binding cassette subfamily B member 6 (LAN blood group) [K05661]
- ABCC9 (10060): ATP binding cassette subfamily C member 9 [K05033]
- ABCC4 (10257): ATP binding cassette subfamily C member 4 (PEL blood group) [K05673]
- ABCA7 (10347): ATP binding cassette subfamily A member 7 [K05645]
- ABCA10 (10349): ATP binding cassette subfamily A member 10 [K05652]
- ABCA9 (10350): ATP binding cassette subfamily A member 9 [K05651]
- ABCA8 (10351): ATP binding cassette subfamily A member 8 [K05650]
- CFTR (1080): CF transmembrane conductance regulator [K05031; EC 5.6.1.6]
- ABCB8 (11194): ATP binding cassette subfamily B member 8 [K05655]
- ABCC2 (1244): ATP binding cassette subfamily C member 2 [K05666]
- ABCA13 (154664): ATP binding cassette subfamily A member 13 [K05647]
- DEFB1 (1672): defensin beta 1 [K23125]
- ABCA1 (19): ATP binding cassette subfamily A member 1 [K05641]
- ABCA2 (20): ATP binding cassette subfamily A member 2 [K05642]
- ABCA3 (21): ATP binding cassette subfamily A member 3 [K05643]
- ABCD1 (215): ATP binding cassette subfamily D member 1 [K05675; EC 7.6.2.4]
- ABCB7 (22): ATP binding cassette subfamily B member 7 [K05662]
- ABCD2 (225): ATP binding cassette subfamily D member 2 [K05676; EC 7.6.2.4]
- ABCB10 (23456): ATP binding cassette subfamily B member 10 [K05657]
- ABCB9 (23457): ATP binding cassette subfamily B member 9 [K05656]
- ABCA6 (23460): ATP binding cassette subfamily A member 6 [K05649]
- ABCA5 (23461): ATP binding cassette subfamily A member 5 [K05648]
- ABCA4 (24): ATP binding cassette subfamily A member 4 [K05644]
- ABCA12 (26154): ATP binding cassette subfamily A member 12 [K05646]
- ABCB5 (340273): ATP binding cassette subfamily B member 5 [K05660]
- ABCC6 (368): ATP binding cassette subfamily C member 6 [K05669]
- ABCC1 (4363): ATP binding cassette subfamily C member 1 (ABCC1 blood group) [K05665; EC 7.6.2.3]
- ABCB1 (5243): ATP binding cassette subfamily B member 1 [K05658; EC 7.6.2.2]
- ABCB4 (5244): ATP binding cassette subfamily B member 4 [K05659; EC 7.6.2.2]
- ABCD3 (5825): ATP binding cassette subfamily D member 3 [K05677; EC 7.6.2.4]
- ABCD4 (5826): ATP binding cassette subfamily D member 4 [K05678; EC 7.6.2.8]
- ABCG4 (64137): ATP binding cassette subfamily G member 4 [K05680]
- ABCG5 (64240): ATP binding cassette subfamily G member 5 [K05683]
- ABCG8 (64241): ATP binding cassette subfamily G member 8 [K05684]
- ABCC8 (6833): ATP binding cassette subfamily C member 8 [K05032]
- TAP1 (6890): transporter 1, ATP binding cassette subfamily B member [K05653; EC 7.4.2.14]
- TAP2 (6891): transporter 2, ATP binding cassette subfamily B member [K05654; EC 7.4.2.14]
- ABCC11 (85320): ATP binding cassette subfamily C member 11 [K05671]
- ABCB11 (8647): ATP binding cassette subfamily B member 11 [K05664]
- ABCC3 (8714): ATP binding cassette subfamily C member 3 [K05667]
- ABCC10 (89845): ATP binding cassette subfamily C member 10 [K05674]
- ABCC12 (94160): ATP binding cassette subfamily C member 12 [K05672]
- ABCG2 (9429): ATP binding cassette subfamily G member 2 (JR blood group) [K05681]
- ABCG1 (9619): ATP binding cassette subfamily G member 1 [K05679]

[Compounds on the reference map, across all species]
Orthophosphate; L-Glutamate; D-Glucose; Heme; Manganese; Glycine; Zinc cation; L-Alanine; L-Lysine; L-Aspartate; Glutathione; Sulfate; L-Arginine; L-Glutamine; L-Serine; Copper; L-Ornithine; L-Phenylalanine; Urea; Nitrite; Sucrose; sn-Glycerol 3-phosphate; D-Fructose; Oligopeptide; Dipeptide; Choline; Glycerol; Biotin; D-Ribose; L-Leucine; Putrescine; L-Histidine; myo-Inositol; N-Acetyl-D-glucosamine; L-Proline; L-Amino acid; D-Mannose; Cobalt ion; D-Xylose; L-Valine; Cellobiose; L-Threonine; Maltose; Adenosine; Lactose; Nitrate; Taurine; Riboflavin; L-Arabinose; HCO3-; Nickel; Inosine; Uridine; Spermidine; Thiosulfate; Deoxyguanosine; D-Galacturonate; Lipopolysaccharide; Thiamine; Xylitol; Guanosine; Mannitol; L-Isoleucine; 5-Aminolevulinate; Pectate; Cytidine; Carnitine; L-Cystine; Raffinose; Erythritol; Deoxyuridine; Deoxyadenosine; Betaine; D-Sorbitol; D-Methionine; Phospholipid; Deoxycytidine; Choline sulfate; Cyclomaltodextrin; alpha,alpha-Trehalose; Orthophosphoric monoester; Hydroxyproline; Inositol 1-phosphate; 4-Trimethylammoniobutanoate; 4-Amino-5-hydroxymethyl-2-methylpyrimidine; Sodium cation; Cyanate; D-Allose; Phthalate; Xylobiose; Bacitracin; Chitobiose; Nopaline; D-Rhamnose; Xanthosine; Lipoprotein; Maltotriose; Maltodextrin; Oleandomycin; Isomaltotriose; Digalacturonate; 2-Aminoethylphosphonate; Galactose oligosaccharide; Methyl beta-D-galactoside; (E)-4-(Trimethylammonio)but-2-enoate; Octopine; Ciprofloxacin; Melibiose; Deoxyinosine; Vitamin B12; Fe(III)hydroxamate; Fe(III)dicitrate; Fe-enterobactin; Molybdate; Norfloxacin; Capsular polysaccharide; Lipo-oligosaccharide; Teichoic acid; Hemine; Sparfloxacin; Moxifloxacin; Polymyxin B; Colistin sulfate; Fe2+; Fe3+; Alkanesulfonate; Coelichelin; AI-2; Mannopine; Nickel(2+); N-Formyl-4-amino-5-aminomethyl-2-methylpyrimidine; alpha-1,5-L-Arabinobiose; alpha-1,5-L-Arabinotriose; alpha-1,5-L-Arabinotetraose; Aldotetraouronic acid; Tungstate; D-Galactofuranose; S-Methyl-L-cysteine; Maltotetraose

[Drugs]
- Acetohexamide (JP18/USP/INN); Chlorpropamide (JP18/USP/INN); Glipizide (USP/INN); Glyburide (USP); Tolazamide (JAN/USP/INN); Tolbutamide (JAN/USP/INN); Minoxidil (JAN/USP/INN); Glimepiride (JP18/USP/INN); Repaglinide (JAN/USP/INN); Nateglinide (JP18/USP/INN); Glymidine sodium (JAN/USAN/INN); Gliclazide (JP18/INN); Glyclopyramide (JAN/INN); Nicorandil (JP18/USAN/INN); Mitiglinide calcium hydrate (JP18); Levcromakalim (USAN/INN); Carbutamide (INN); Glibornuride (USAN/INN); Gliquidone (INN); Biricodar dicitrate (USAN); Elacridar hydrochloride (USAN); Linogliride (USAN/INN); Linogliride fumarate (USAN); Naminidil (USAN/INN); Pinacidil (USAN); Tariquidar (USAN/INN); Tesmilifene hydrochloride (USAN); Tolbutamide sodium, sterile; Valspodar (USAN/INN); Zosuquidar trihydrochloride (USAN); Metahexamide (INN); Glisoxepide (INN); Ivacaftor (USAN/INN); Lumacaftor (USAN/INN); Lumacaftor and ivacaftor; Tezacaftor (USAN/INN); Tezacaftor and ivacaftor; Olacaftor (USAN/INN); Deutivacaftor (USAN/INN); Elexacaftor (USAN); Bamocaftor (USAN); Bamocaftor potassium (USAN); Posenacaftor (USAN); Elexacaftor, ivacaftor and tezacaftor; Galicaftor (USAN/INN); Encequidar (USAN/INN); Encequidar mesylate (USAN); Navocaftor (USAN/INN); Elivaldogene autotemcel (USAN/INN); Icenticaftor (USAN/INN); Vanzacaftor (USAN/INN); Vanzacaftor calcium (USAN); Vanzacaftor, tezacaftor and deutivacaftor

[References]
- Tomii K and Kanehisa M. A comparative analysis of ABC transporters in complete microbial genomes. Genome Res 8:1048-59 (1998) PMID:9799792
- Sperandeo P et al. Functional analysis of the protein machinery required for transport of lipopolysaccharide to the outer membrane of Escherichia coli. J Bacteriol 190:4460-9 (2008) doi:10.1128/JB.00270-08
- Ruiz N et al. Identification of two inner-membrane proteins required for the transport of lipopolysaccharide to the outer membrane of Escherichia coli. Proc Natl Acad Sci U S A 105:5537-42 (2008) doi:10.1073/pnas.0801196105
- Omata T et al. Identification of an ATP-binding cassette transporter involved in bicarbonate uptake in the cyanobacterium Synechococcus sp. strain PCC 7942. Proc Natl Acad Sci U S A 96:13571-6 (1999) doi:10.1073/pnas.96.23.13571
- Quintero MJ et al. Identification of genes encoding amino acid permeases by inactivation of selected ORFs from the Synechocystis genomic sequence. Genome Res 11:2034-40 (2001) doi:10.1101/gr.196301
- Picossi S et al. ABC-type neutral amino acid permease N-I is required for optimal diazotrophic growth and is repressed in the heterocysts of Anabaena sp. strain PCC 7120. Mol Microbiol 57:1582-92 (2005) doi:10.1111/j.1365-2958.2005.04791.x
- Valladares A et al. An ABC-type, high-affinity urea permease identified in cyanobacteria. Mol Microbiol 43:703-15 (2002) doi:10.1046/j.1365-2958.2002.02778.x
- Richard-Fogal CL et al. Topology and function of CcmD in cytochrome c maturation. J Bacteriol 190:3489-93 (2008) doi:10.1128/JB.00146-08
- Suzuki H et al. The yliA, -B, -C, and -D genes of Escherichia coli K-12 encode a novel glutathione importer with an ATP-binding cassette. J Bacteriol 187:5861-7 (2005) doi:10.1128/JB.187.17.5861-5867.2005
- Novikova M et al. The Escherichia coli Yej transporter is required for the uptake of translation inhibitor microcin C. J Bacteriol 189:8361-5 (2007) doi:10.1128/JB.01028-07
- Tikhonova EB et al. Reconstitution of the Escherichia coli macrolide transporter: the periplasmic membrane fusion protein MacA stimulates the ATPase activity of MacB. Mol Microbiol 63:895-910 (2007) doi:10.1111/j.1365-2958.2006.05549.x
- Yamanaka H et al. MacAB is involved in the secretion of Escherichia coli heat-stable enterotoxin II. J Bacteriol 190:7693-8 (2008) doi:10.1128/JB.00853-08
